Drosophila Toll pathway
NF-κB/Rel Proteins and the Humoral Immune Responses of Drosophila melanogaster. Sandhya Ganesan, et al. Curr Top Microbiol Immunol. ;349:25-60. PMC3083852, F1

Drosophila Toll pathway. Drosophila Toll pathway is a cytokine receptor pathway that responds indirectly to microbial infection. Distinct circulating receptor proteins recognize different microbial structures or activities and activate a protease cascade, which culminates in the processing of Spätzle. Lys-type PGN, from bacterial cell walls, is recognized by PGRP-SA/PGRP-SD and GNBP1, while GNBP3 detects β-(1, 3)-glucan from fungal cell walls. These upstream recognition events trigger a proteolytic cascade which proceeds through the serine proteases ModSP and Grass to activate Spätzle Processing Enzyme (SPE) which in turn cleaves pro-Spätzle to release the mature Toll ligand, Spätzle. In addition, virulence-associated proteases, released by pathogens, cleave and activate another pathway that requires the protease Persephone and converges on the activation of SPE. The intracellular Toll signaling pathway is very homologous to the mammalian MyD88-dependent signaling pathway. It signals through an upstream complex containing the adaptor proteins dMyD88, Tube and the kinase Pelle (an IRAK homolog). Pelle triggers the phosphorylation, K48-ubiquitination and proteasomal degradation of the IκB protein, Cactus, thereby releasing the Drosophila NF-κB/Rel factors DIF/Dorsal to translocate into the nucleus and transcribe target AMP genes, such as Drosomycin

Automatic matches of the figure's words to Drosophila melanogaster gene names (unchecked): modSP, grass, SPE, Dif
